Ortholog: cohesin complex subunit SCC1
KEGG ortholog K06670
Symbol: SCC1, MCD1, RAD21

Pathways:
  Cell cycle (map04110)
  Cell cycle - yeast (map04111)

Diseases:
  Cornelia de Lange syndrome (H00631)

Functional classification:
  KEGG Orthology (KO) > Brite Hierarchies > Protein families: genetic information processing > Chromosome and associated proteins
  Chromosome and associated proteins > Eukaryotic type > Sister chromatid cohesion proteins > Cohesin complex

Genes in model organisms:
  Homo sapiens (human): RAD21
  Mus musculus (house mouse): Rad21
  Drosophila melanogaster (fruit fly): vtd
  Caenorhabditis elegans (nematode): scc-1, coh-1
  Saccharomyces cerevisiae (budding yeast): MCD1
  Arabidopsis thaliana (thale cress): SYN3, SYN1, SYN4, SYN2
  Rattus norvegicus (rat): Rad21
  Danio rerio (zebrafish): rad21a, rad21b, rad21l1
  Schizosaccharomyces pombe (fission yeast): rad21
  Oryza sativa japonica (Japanese rice): 4325108, 4336225, 4339720, 4345123

References:
  Chen F et al. Caspase proteolysis of the cohesin component RAD21 promotes apoptosis. J Biol Chem 277:16775-81 (2002) doi:10.1074/jbc.M201322200
